Pathway: S-adenosyl-L-methionine biosynthesis
Organism: Xylella fastidiosa (strain M12)

Class: Amino-acid biosynthesis

Sub-pathway: S-adenosyl-L-methionine from L-methionine
Step 1 of 1: S-adenosylmethionine synthase, gene metK (Xfasm12_1840), UniProt B0U4E7, EC 2.5.1.6
  L-methionine + ATP + H2O = S-adenosyl-L-methionine + phosphate + diphosphate [RHEA:21080]
  Cofactors: Mg(2+), K(+)
  Location: Cytoplasm
  Evidence for the pathway: by sequence model
